Malonyl-CoA biosynthesis in Prochlorococcus marinus (strain MIT 9312)

Class: Lipid metabolism

Sub-pathway: malonyl-CoA from acetyl-CoA
Step 1 of 1: Acetyl-coenzyme A carboxylase carboxyl transferase subunit alpha, gene accA (PMT9312_0534), UniProt Q31C00, EC 2.1.3.15
  N(6)-carboxybiotinyl-L-lysyl-[protein] + acetyl-CoA = N(6)-biotinyl-L-lysyl-[protein] + malonyl-CoA [RHEA:54728]
  Location: Cytoplasm
  Evidence for the pathway: by sequence model
Step 1 of 1: Acetyl-coenzyme A carboxylase carboxyl transferase subunit beta, gene accD (PMT9312_0792), UniProt Q31B93, EC 2.1.3.15
  N(6)-carboxybiotinyl-L-lysyl-[protein] + acetyl-CoA = N(6)-biotinyl-L-lysyl-[protein] + malonyl-CoA [RHEA:54728]
  Cofactors: Zn(2+)
  Location: Cytoplasm
  Evidence for the pathway: by sequence model
